Lidocaine
organism not stated, Comparative Toxicogenomics Database, MeSH D008012

Lidocaine results in decreased activity of protein:
- SCN5A (PMID 23261645)

Effects on cell and tissue processes:
- BCL2 protein inhibits the reaction [Lidocaine results in increased apoptotic process], in Jurkat Cells (PMID 17585225)
- CASP9 protein inhibits the reaction [Lidocaine results in increased apoptotic process], in Jurkat Cells (PMID 17585225)
- Lidocaine results in increased cell death, in Hippocampus, Neurons (PMID 9370066)
- Lidocaine results in decreased chemical synaptic transmission, in Hippocampus, Neurons (PMID 9370066)
- [Lidocaine co-treated with Epinephrine] results in decreased leukocyte chemotaxis, in Macrophages (PMID 15032623)
- [Lidocaine co-treated with Epinephrine] results in decreased leukocyte chemotaxis, in Neutrophils (PMID 15032623)
- Lidocaine inhibits the reaction [CCL2 protein results in increased leukocyte chemotaxis], in Monocytes, Cell Line (PMID 14570645)
- Lidocaine results in decreased leukocyte chemotaxis, in Neutrophils (PMID 15032623)
- Lidocaine results in decreased leukocyte chemotaxis, in Macrophages (PMID 15032623)
- [Lidocaine co-treated with Epinephrine] results in decreased macrophage activation, in Macrophages (PMID 15032623)
- Lidocaine results in decreased macrophage activation, in Macrophages (PMID 15032623)
- [Lidocaine co-treated with Epinephrine] results in decreased neutrophil activation, in Neutrophils (PMID 15032623)
- Lidocaine results in decreased neutrophil activation, in Neutrophils (PMID 15032623)
